3-methylthiopropanoate biosynthesis

Organisms with evidence: Oryza sativa, Klebsiella oxytoca, Klebsiella pneumoniae, Oryza sativa
Source: PlantCyc 17.0

Identifier: PWY-5389
Pathway class: Sulfur-Containing Secondary Compound Biosynthesis
Linked pathways: 1,2-dihydroxy-5-(methylsulfanyl)pent-1-en-3-one -> S-methyl-5-thio-α-D-ribose 1-phosphate degradation I
Expected taxonomic range: Bacteria; Viridiplantae
References: PMID 16297065, 12402029, 479166, 8899985, 11371200, 12715879, 16989860

Summary:
General Background 3-Methylthiopropionate is produced by several routes: (i) catabolism of methionine [PMID 479166], (ii) demethylation of dimethylsulfoniopropionate in bacteria [PMID 8899985] or (iii) a shunt route of the methylthiopropionate biosynthesis. In the latter route, represented here, 1,2-dihydroxy-3-keto-5-methylthiopentene is oxidized to formate and 3-methylthioproprionate. The purpose of this shunt route, also known as the off-pathway reaction of methionine salvage, is yet unknown; it has been postulated that it might provide a mechanism for regulating methionine levels in vivo [PMID 11371200]. This Pathway in Plants: In plants, the production of 3-methylthiopropionate remains uncertain. Indeed, this compound is cytotoxic to plant cells and has been reported in leaves of cassava infected by Xanthomonas campestris as a blight-inducing toxin. and is produced by phytopathogens and by soil-organisms for which it is described as an antimicrobial substance that also affects the growth of plant seedlings [PMID 12715879]. Key Notes on the plant Enzymes: The enzyme responsible for the formation of 3-S-methylmercaptopropionate is acireductone dioxygenase. This enzyme has been found in a number of species and has been shown to be involved in the catalysis of two reactions: the Fe2+-dependent conversion of 1,2-dihydroxy-5-(methylthio)pent-1-en-3-one into 2-oxo-4-methylthiobutanoate (EC 1.13.11.53) and the Ni2+-dependent conversion of the same substrate into 3-S-methylmercaptopropionate (EC 1.13.11.54) [PMID 16989860]. This enzyme has been characterized for Klebsiella pneumoniae (see acireductone dioxygenase [Ni(II)-requiring]) and in rice. The latter was shown to catalyze mostly the Fe2+-acireductone dioxygenase step. Indeed, this enzyme appears to have a preference for Fe2+ rather than Ni2+ suggesting it might be involved mostly in the methionine salvage I (bacteria and plants) rather than the shunt pathway producing the cytotoxic compound 3-S-methylthiopropionate [PMID 16297065].

Reaction steps:
1. 1,2-dihydroxy-5-(methylsulfanyl)pent-1-en-3-one + dioxygen => H+ + 3-(methylsulfanyl)propanoate + formate + carbon monoxide (EC 1.13.11.53)
   enzyme: 1,2-dihydroxy-5-(methylthio)pent-1-en-3-one:oxygen oxidoreductase (formate- and CO-forming) [Oryza sativa], encoded by G-9728; evidence: PMID 16297065. Note: A rice gene with sequence similarities with the Klebsiella oxytoca gene ARD was isolated from a screen using deepwater rice plants. The gene product was heterologously expressed in E. coli where it was shown to encode an enzyme with acireductone dioxygenase activity. The E. coli-expressed holo-enzyme preferentially binds Fe2+ rather than Ni2+ indicating that the on-pathway (S-methyl-5-thio-α-D-ribose 1-phosphate degradation I) is favored to the off-pathway (3-methylthiopropanoate biosynthesis). It is worth mentioning, however, that in the presence of Ni2+ the enzyme does catalyze the 1,2-dihydroxy-5-(methylsulfanyl)pent-1-en-3-one + dioxygen => H+ + 3-(methylsulfanyl)propanoate + formate + carbon monoxide reaction [this was assessed using the model substrate 1,2-dihydroxy-3-ketopent-1-ene (DHKP) as the natural substrate is not synthetically available]. The ultrastructure of the protein has been studied by dynamic light scattering and indicates that holo-Fe(II)-ARD1 forms a stable trimeric complex with a radius ranging from 3.456 to 4.354 nm. The kinetic characteristics of the complex have been determined. The gene appears to be under regulation by ethylene in the youngest internode of deepwater rice.

Genes (1): G-9728
